Automatic matches of the figure's words to Homo sapiens gene names (unchecked): PTEN, RET, RAC2, DNMT1, GFRA4, DCX, PLCB1, SRGAP1, E2F3, MIR1324, MIR637, MEG3, AFAP1-AS1

Caption: NcRNAs related to cell apoptosis, proliferation, migration, and differentiation in HSCR. Green represents ncRNAs involved in influencing cell apoptosis, blue indicates ncRNAs involved in cell migration and proliferation, and red symbolizes ncRNAs involved in cell differentiation. Moreover, arrows and symbols are used to the regulatory direction of various ncRNAs on their target genes or pathways (where “+” signifies promotion and “-” indicates inhibition)
Paper: The roles of non-coding RNAs in Hirschsprung's disease. Yang Yang, et al. Noncoding RNA Res. 2024 Sep;9(3). PMC10990754, F3
Pathway figure: NcRNAs related to cell apoptosis, proliferation, migration, and differentiation in HSCR
